Organism: Homo sapiens
Category: Metabolite Pathway / Drug Action

Compounds and other labels in the diagram
Zileuton

Pathway: Zileuton Drug Metabolism Action Pathway (SMP0143187, PW144855)